Curated chemical-gene interactions, Comparative Toxicogenomics Database
Organism: Rattus norvegicus

Interactions in context:
- SLC22A8 protein results in increased uptake of [the compound co-treated with Acetylcysteine] (PMID 12606766)

Compound: mercuric oxide (MeSH C019468)
